MNXR169418: reaction in the MetaNetX namespace

Reaction: reduced [NADPH--hemoprotein reductase] (MNXM1090405) + (5Z,8Z,11Z,14Z)-eicosatetraenoate (MNXM1107770) + O2 (MNXM735438) = oxidized [NADPH--hemoprotein reductase] (MNXM1090406) + 5,6-epoxy-(8Z,11Z,14Z)-eicosatrienoate (MNXM6120) + H2O (WATER)
Not balanced or not checked.

The same reaction in each source database:
- Rhea 49936: (5Z,8Z,11Z,14Z)-eicosatetraenoate + reduced [NADPH--hemoprotein reductase] + O2 = 5,6-epoxy-(8Z,11Z,14Z)-eicosatrienoate + oxidized [NADPH--hemoprotein reductase] + H2O + H(+)
